ModelSEED biochemistry: EC 1.13.11 (part 1 of 2)

222 reactions.

2 O2 + 3 H+ + 5-(2'-Carboxyethyl)-4,6-dihydroxypicolinate => NH3 + 2-Oxoglutarate + Oxaloacetate
  rxn00261, rxn00261; EC 1.13.11.-; not balanced as written (CI:4)
NADH + O2 + 2 H+ + Protocatechuate => H2O + NAD + CO2 + Hydroxyquinol
  protocatechuate,NADH:oxygen oxidoreductase (1-hydroxylating, decarboxylating), rxn01190; EC 1.13.11.-, 1.14.13.64; KEGG R01629; Rhea 30035, 30036, 30037, 30038
NADPH + O2 + 2 H+ + Protocatechuate => H2O + NADP + CO2 + Hydroxyquinol
  protocatechuate,NADPH:oxygen oxidoreductase (1-hydroxylating, decarboxylating), rxn01191; EC 1.13.11.-, 1.14.13.64; KEGG R01630; Rhea 30039, 30040, 30041, 30042
O2 + L-Dopa => H+ + 4-(L-Alanin-3-yl)-2-hydroxy-cis,cis-muconate 6-semialdehyde
  3,4-Dihydroxy-L-phenylalanine:oxygen 4,5-oxidoreductase (recyclizing), rxn01494; EC 1.13.11.-, 1.13.11.29; KEGG R02075, R08836; MetaCyc RXN-8460, STIZOLOBATE-SYNTHASE-RXN; Rhea 21220, 21221, 21222, 21223; also called (recyclizing); 3,4-Dihydroxy-L-phenylalanine:oxygen 4,5-oxidoreductase; 3,4-dihydroxy-L-phenylalanine:oxygen 4,5-oxidoreductase (decyclizing); stizolobate synthase
O2 + Indoleacetate => 2-Formaminobenzoylacetate
  R03097, rxn02223; EC 1.13.11.-; KEGG R03097
O2 + 1,2-Naphthalenediol => H+ + 2-Hydroxychromene-2-carboxylate
  naphthalene-1,2-diol:oxygen oxidoreductase, rxn02878; EC 1.13.11.-, 1.13.11.56; KEGG R04117; MetaCyc RXN-8612; Rhea 27310, 27311, 27312, 27313; also called 1,2-DHN dioxygenase; 1,2-dihydroxynaphthalene dioxygenase; 1,2-dihydroxynaphthalene oxygenase; 1,2-dihydroxynaphthalene:oxygen oxidoreductase
O2 + Quinol => H+ + 4-Hydroxymuconic semialdehyde
  R05246, rxn03560; EC 1.13.11.-, 1.13.11.66; KEGG R05246; MetaCyc RXN-8740; Rhea 34163, 34164, 34165, 34166
NADH + O2 + H+ + p-Cumate => NAD + cis-2,3-Dihydroxy-2,3-dihydro-p-cumate
  R05247, rxn03561; EC 1.13.11.-, 1.14.12.-, 1.14.12.25; KEGG R05247; MetaCyc RXN-664; Rhea 42344, 42345, 42346, 42347
O2 + 2,3-Dihydroxy-p-cumate => H+ + 2-Hydroxy-3-carboxy-6-oxo-7-methylocta-2,4-dienoate
  R05248, rxn03562; EC 1.13.11.-; KEGG R05248; MetaCyc RXN-666; Rhea 42568, 42569, 42570, 42571
O2 + 1,1-Dichloro-2-(dihydroxy-4'-chlorophenyl)-2-(4'- chlorophenyl)ethylene => H+ + 6-Oxo-2-hydroxy-7-(4'-chlorophenyl)-3,8,8-trichloroocta-2E,4E,7E- trienoate
  R05256, rxn03569; EC 1.13.11.-; KEGG R05256
O2 + 2,3-Dihydroxy DDT => H+ + 6-Oxo-2-hydroxy-7-(4'-chlorophenyl)-3,8,8,8-tetrachloroocta-2E,4E- dienoate
  R05257, rxn03570; EC 1.13.11.-; KEGG R05257
O2 + 4-Sulfocatechol => 2 H+ + 3-Sulfomuconate
  R05278, rxn03590; EC 1.13.11.-, 1.13.11.3; KEGG R05278; MetaCyc RXN-9731
O2 + o-Aminophenol => 2-Aminomuconate semialdehyde
  R05405, rxn03705; EC 1.13.11.-, 1.13.11.74; KEGG R05405; MetaCyc RXN-8818; Rhea 26305, 26306, 26307, 26308; also called 2-aminophenol:oxygen 1,6-oxidoreductase (decyclizing)
O2 + 3,5-Dichlorocatechol => 2 H+ + 2,4-Dichloro-cis,cis-muconate
  R05407, rxn03707; EC 1.13.11.-; KEGG R05407; MetaCyc RXN-9855; Rhea 48572, 48573, 48574, 48575
H2O + O2 + 2,6-Dichlorohydroquinone => 3 H+ + Cl- + 2-Chloromaleylacetate
  R05408, rxn03708; EC 1.13.11.-; KEGG R05408; MetaCyc 26DICHDIOX-RXN
O2 + 3,6-Dichlorocatechol => 2 H+ + 2,5-Dichloro-cis,cis-muconate
  R05409, rxn03709; EC 1.13.11.-; KEGG R05409; MetaCyc CHLOROCATDIOXY-RXN; Rhea 35055, 35056, 35057, 35058
O2 + 3,4-Dihydroxyfluorene => H+ + 2-Hydroxy-4-(1-oxo-1,3-dihydro-2H-inden-2-ylidene)-but-2-enoic acid
  R05410, rxn03710; EC 1.13.11.-; KEGG R05410
O2 + 2,2',3-Trihydroxybiphenyl => H+ + 2-Hydroxy-6-oxo-6-(2-hydroxyphenyl)-hexa-2,4-dienoate
  R05411, rxn03711; EC 1.13.11.-; KEGG R05411; MetaCyc R607-RXN; Rhea 42464, 42465, 42466, 42467
O2 + 1,2-Dihydroxyfluorene => H+ + 2-Hydroxy-4-(2-oxo-1,3-dihydro-2H-inden-1-ylidene)but-2-enoic acid
  R05412, rxn03712; EC 1.13.11.-; KEGG R05412
O2 + 2,2',3-Trihydroxydiphenylether => H+ + 2-Hydroxy-6-oxo-6-(2-hydroxyphenoxy)-hexa-2,4-dienoate
  R05413, rxn03713; EC 1.13.11.-; KEGG R05413; MetaCyc R604-RXN; Rhea 42476, 42477, 42478, 42479
O2 + 2'-Aminobiphenyl-2,3-diol => H+ + 2-Hydroxy-6-oxo-(2'-aminophenyl)-hexa-2,4-dienoate
  R05415, rxn03715; EC 1.13.11.-, 1.13.11.39; KEGG R05415; MetaCyc RXN-11542; also called 2'-aminobiphenyl-2,3-diol dioxygenase
O2 + 3-Ethylcatechol => H+ + 2-Hydroxy-6-oxo-octa-2,4-dienoate
  R05416, rxn03716; EC 1.13.11.-; KEGG R05416
O2 + Phenanthrene-3,4-diol => H+ + 2-Hydroxy-2H-benzo[h]chromene-2-carboxylate
  R05650, rxn03922; EC 1.13.11.-; KEGG R05650
NAD + Phenanthrene => NADH + O2 + H+ + (+)-cis-3,4-Dihydrophenanthrene-3,4-diol
  rxn04075, rxn04075; EC 1.13.11.-; not balanced as written (MI:H:4/O:4)
O2 + Arachidonate => 12(R)-HPETE
  Arachidonate: oxygen 12-oxidoreductase, rxn04844; EC 1.13.11.-; KEGG R07038; MetaCyc RXN66-657; Rhea 41336, 41337, 41338, 41339
O2 + Arachidonate => 11(R)-HPETE
  Arachidonate: oxygen 11-oxidoreductase, rxn04853; EC 1.13.11.-; KEGG R07047; Rhea 42280, 42281, 42282, 42283
O2 + Arachidonate => 9(S)-HPETE
  Arachidonate:oxygen 9-oxidoreductase, rxn04855; EC 1.13.11.-; KEGG R07049
O2 + Arachidonate => 8(S)-HPETE
  Arachidonate:oxygen 8-oxidoreductase, rxn04859; EC 1.13.11.-, 1.13.11.40; KEGG R07053; MetaCyc ARACHIDONATE-8-LIPOXYGENASE-RXN; Rhea 38675, 38676, 38677, 38678; also called 8(R)-lipoxygenase; 8-lipoxygenase; arachidonate 8-lipoxygenase
NADH + O2 + H+ + Phenanthrene => NAD + (+)-cis-3,4-Dihydrophenanthrene-3,4-diol
  R05843, rxn06984; EC 1.13.11.-; KEGG R05843; MetaCyc RXN-12509
O2 + 1,2-Dihydroxynaphthalene-6-sulfonate => H+ + (Z)-4-(2-Hydroxy-5-sulfonatophenyl)-2-oxo-3-butenoate
  R07684, rxn07498; EC 1.13.11.-; KEGG R07684
O2 + 3-Hydroxy-2-naphthoate => H+ + 3-[6-(Carboxymethylene)cyclohexa-2,4-dien-1-ylidene]-2-oxopropanate
  R07691, rxn07505; EC 1.13.11.-; KEGG R07691
O2 + 1,2-Anthracenediol => H+ + 4-(3-Hydroxy-2-naphthyl)-2-oxobut-3-enoic acid
  R07701, rxn07515; EC 1.13.11.-; KEGG R07701
O2 + 1,2-Anthracenediol => 2 H+ + 3-(2-Carboxyvinyl)naphthalene-2-carboxylic acid
  R07702, rxn07516; EC 1.13.11.-; KEGG R07702
O2 + Linolenate => 9(S)-HPOT
  R07864, rxn07654; EC 1.13.11.-, 1.13.11.12, 1.13.11.58; KEGG R07864; MetaCyc RXN-8497; Rhea 51248, 51249, 51250, 51251; also called linolenate 9S-lipoxygenase
O2 + 4,5-Dihydroxypyrene => 2 H+ + Phenanthrene-4,5-dicarboxylate
  R09163, rxn16025; EC 1.13.11.-; KEGG R09163
O2 + 9,10-Dihydroxybenzo[a]pyrene => H+ + cis-4-(8-Hydroxypyren-7-yl)-2-oxobut-3-enoate
  9,10-dihydroxybenzo[a]pyrene:oxygen 10,10a-oxidoreductase (decyclizing), rxn16046; EC 1.13.11.-; KEGG R09184
O2 + 4,5-Dihydroxybenzo[a]pyrene => 2 H+ + 4,5-Chrysenedicarboxylate
  R09206, rxn16068; EC 1.13.11.-; KEGG R09206
O2 + 4,6-Dichloro-3-methylcatechol => 2 H+ + 3,5-Dichloro-2-methylmuconate
  R09214, rxn16076; EC 1.13.11.-; KEGG R09214; MetaCyc RXN-10096; also called 4,6-dichloro-3-methylcatechol dioxygenase
O2 + 2,4,5-Trihydroxytoluene => H+ + cis,cis-2,4-Dihydroxy-5-methyl-6-oxo-2,4-hexadienoate
  R09237, rxn16099; EC 1.13.11.-; KEGG R09237; MetaCyc RXN-8823
O2 + 3-O-Methylgallate => H+ + 4-Carboxy-2-hydroxy-6-methoxy-6-oxohexa-2,4-dienoate
  3-O-methylgallate:oxygen 3,4-oxidoreductase (decyclizing), rxn16132; EC 1.13.11.-; KEGG R09272; MetaCyc RXN-10889; also called 3-methylgallate 3,4-dioxygenase
H2O + O2 + 2,6-Dichlorohydroquinone => 3 H+ + Cl- + 2-Chloromaleylacetate
  26DICHDIOX-RXN.p, rxn17743; EC 1.13.11.-; KEGG R05408; MetaCyc 26DICHDIOX-RXN; obsolete duplicate of rxn03708
O2 + 3-Sulfocatechol => H+ + Sulfo-Aldehydes
  3SC23OALCAL-RXN.c, rxn18918; EC 1.13.11.-; MetaCyc 3SC23OALCAL-RXN
O2 + 5-chloro-3-fluorocatechol => 2 H+ + 4-chloro-2-fluoromuconate
  RXN-10121.c, rxn20870; EC 1.13.11.M6; MetaCyc RXN-10121
O2 + SALC => H+ + 2-oxohepta--3,5-dienedioate
  salicylate 1,2-dioxygenase, rxn22096; EC 1.13.11.-; MetaCyc RXN-11748
O2 + Resveratrol => p-Hydroxybenzaldehyde + Protocatechualdehyde
  RXN-11899.c, rxn22221; EC 1.13.11.-; MetaCyc RXN-11899
O2 + Linoleate => (9R,10E,12Z)-9-hydroperoxy-10,12-octadecadienoate
  linoleate 9R-lipoxygenase, rxn23160; EC 1.13.11.-; MetaCyc RXN-12760, RXN-23026; Rhea 31691, 31692, 31693, 31694
O2 + 4-amino-3-hydroxybenzoate => 2-amino-5-carboxymuconate-6-semialdehyde
  4-amino-3-hydroxybenzoate 2,3-dioxygenase, rxn23408; EC 1.13.11.-; MetaCyc RXN-13134
O2 + 1,2-benzenediol, 3-propyl- => H+ + (2Z,4Z)-2-hydroxy-6-oxonona-2,4-dienoic acid
  3-propylcatechol-1,2-dioxygenase, rxn23426; EC 1.13.11.-; MetaCyc RXN-13154
O2 + 3-Isopropylcatechol => H+ + 2-Hydroxy-6-oxo-7-methylocta-2,4-dienoate
  3-isopropylcatechol-1,2-dioxygenase, rxn23427; EC 1.13.11.-; MetaCyc RXN-13155
O2 + 2,2',3,3'-tetrahydroxybiphenyl => H+ + 2-hydroxy-6-oxo-6-(2,3-dihydroxyphenyl)-hexa-2,4-dienoate
  2,2',3,3'-tetrahydroxybiphenyl dioxygenase, rxn23439; EC 1.13.11.-; MetaCyc RXN-13170
O2 + Pyrogallol => 2 H+ + 2-Hydroxymuconate
  pyrogallol dioxygenase, rxn23442; EC 1.13.11.-; MetaCyc RXN-13173; Rhea 19673, 19674, 19675, 19676
O2 + 5-Nitrosalicylate => Nitrite + 2-oxo-3-(5-oxofuran-2-ylidene)propanoate
  5-nitrosalicylate dioxygenase, rxn23627; EC 1.13.11.-, 1.13.11.64; KEGG R10109; MetaCyc RXN-13370; Rhea 34227, 34228, 34229, 34230; also called 5-nitrosalicylate:oxygen 1,2-oxidoreductase (recyclizing)
O2 + trans-neoxanthin => C25-Allenic-apo-aldehyde + 2-trans,4-trans-xanthoxin
  9-trans-epoxycarotenoid dioxygenase, rxn23660; EC 1.13.11.-; MetaCyc RXN-13419
O2 + CPD66-39 <=> 2R-HYDROPEROXY-FATTY-ACIDS
  RXN-4121.c, rxn23889; EC 1.13.11.-; MetaCyc RXN-4121; not balanced as written (MI:C:-2/H:-4)
O2 + 5,6-Dihydroxy-3-methyl-2-oxo-1,2-dihydroquinoline => H+ + 3-methyl-5-hydroxy-6-(3-carboxy-3-oxopropenyl)-1H-2-pyridon
  RXN-644.c, rxn24160; EC 1.13.11.-; MetaCyc RXN-644
O2 + Linolenate => 9(S)-HPOT
  linolenate 9S-lipoxygenase, rxn28401; EC 1.13.11.-, 1.13.11.12, 1.13.11.58; KEGG R07864; MetaCyc RXN-8497; Rhea 51248, 51249, 51250, 51251; obsolete duplicate of rxn07654
O2 + H+ + Linolenate <=> (9Z,12Z,15Z)-2-hydroperoxyoctadeca-9,12,15-trienoic acid
  RXNQT-4370.c, rxn28960; EC 1.13.11.-
O2 + 1,2-Naphthalenediol => H+ + 2-Hydroxychromene-2-carboxylate
  -, rxn33146; EC 1.13.11.-, 1.13.11.56; KEGG R04117; MetaCyc RXN-8612; Rhea 27310, 27311, 27312, 27313; also called 1,2-DHN dioxygenase; 1,2-dihydroxynaphthalene dioxygenase; 1,2-dihydroxynaphthalene oxygenase; 1,2-dihydroxynaphthalene:oxygen oxidoreductase; obsolete duplicate of rxn02878, rxn33147
O2 + 1,2-Naphthalenediol => H+ + 2-Hydroxychromene-2-carboxylate
  -, rxn33147; EC 1.13.11.-, 1.13.11.56; KEGG R04117; MetaCyc RXN-8612; Rhea 27310, 27311, 27312, 27313; also called 1,2-DHN dioxygenase; 1,2-dihydroxynaphthalene dioxygenase; 1,2-dihydroxynaphthalene oxygenase; 1,2-dihydroxynaphthalene:oxygen oxidoreductase; obsolete duplicate of rxn02878, rxn33146
O2 + 9-cis-beta-carotene => beta-Ionone + 9-cis-10'-apo-beta-carotenal
  9-cis-beta-carotene 9',10'-cleavage dioxygenase, rxn37740; EC 1.13.11.-, 1.13.11.68; KEGG R10557; MetaCyc RXN-13642; Rhea 34399, 34400, 34401, 34402; also called 9-cis-beta-carotene:O2 oxidoreductase (9',10'-cleaving)
2 O2 + 9-cis-10'-apo-beta-carotenal => carlactone + (2E,4E,6E)-7-hydroxy-4-methylhepta-2,4,6-trienal
  9-cis-10'-apo-beta-carotenal cleavage dioxygenase, rxn37741; EC 1.13.11.-, 1.13.11.69; KEGG R10558; MetaCyc RXN-13643; Rhea 34403, 34404, 34405, 34406; also called 9-cis-10'-apo-beta-carotenal:O2 oxidoreductase (14,15-cleaving, carlactone-forming)
O2 + 2,3-dihydroxy-4-toluate => H+ + 2-hydroxy-3-carboxy-6-oxo-hepta-2,4-dienoate
  unnamed reaction, rxn40545; EC 1.13.11.M5; MetaCyc RXN-18110
O2 + cis-14-isoprene <=> (4Z,8Z,12Z,16Z,20Z)-4,8,12,16,20-pentamethyl-24-oxopentacosa-4,8,12,16,20-pentaenal + (4Z,8Z,12Z)-4,8,12-trimethyl-16-oxoheptadeca-4,8,12-trienal + (4Z,8Z,12Z,16Z,20Z,24Z)-4,8,12,16,20,24-hexamethyl-28-oxononacosa-4,8,12,16,20,24-hexaenal + (4Z,8Z,12Z,16Z)-4,8,12,16-tetramethyl-20-oxohenicosa-4,8,12,16-tetraenal
  unnamed reaction, rxn43823; EC 1.13.11.ah; MetaCyc RXN-19030; not balanced as written (MI:C:95/H:152/O:6/R:-2)
O2 + Hydroxyquinol => H+ + 2,4,6-trioxohexanoate
  unnamed reaction, rxn44443; EC 1.13.11.M3; MetaCyc RXN-17560
O2 + Catechol => 2 H+ + cis,cis-Muconate
  Catechol:oxygen 1,2-oxidoreductase(decyclizing), rxn00588; EC 1.13.11.1; KEGG R00817; MetaCyc CATECHOL-12-DIOXYGENASE-RXN; BiGG CATA, CATDOX; Rhea 23852, 23853, 23854, 23855; also called 1,2-pyrocatechase; CD I; CD II; catechase
O2 + 4-Chlorocatechol => 2 H+ + 3-Chloro-cis,cis-muconate
  R04258, rxn02969; EC 1.13.11.1; KEGG R04258; MetaCyc RXN-9870; Rhea 48576, 48577, 48578, 48579
O2 + 4-Methylcatechol => 2 H+ + 3-Methyl-cis,cis-muconate
  4-Methylcatechol:oxygen 1,2-oxidoreductase(decyclizing), rxn03611; EC 1.13.11.1; KEGG R05299; MetaCyc RXN-10080
O2 + 3,4,6-Trichlorocatechol => 2 H+ + 2,3,5-Trichloro-cis,cis-muconate
  catechol:oxygen 1,2-oxidoreductase, rxn04648; EC 1.13.11.1; KEGG R06833; MetaCyc RXN-9888; Rhea 51880, 51881, 51882, 51883
O2 + 3-Chlorocatechol => 2 H+ + 2-Chloro-cis,cis-muconate
  catechol:oxygen 1,2-oxidoreductase, rxn04654; EC 1.13.11.1; KEGG R06839; MetaCyc RXN-9860; Rhea 48568, 48569, 48570, 48571
O2 + 3-Fluorocatechol => 2 H+ + 2-Fluoro-cis,cis-muconate
  3-fluorocatechol:oxygen 1,2-oxidoreductase, rxn07902; EC 1.13.11.1; KEGG R08114; MetaCyc RXN-10118
O2 + 4-Fluorocatechol => 2 H+ + 3-Fluoro-cis,cis-muconate
  4-fluorocatechol:oxygen 1,2-oxidoreductase, rxn07903; EC 1.13.11.1; KEGG R08115
O2 + Tetrachlorocatechol => H+ + Tetrachloro-cis,cis-muconate
  tetrachlorocatechol:oxygen 1,2-oxidoreductase, rxn15996; EC 1.13.11.1; KEGG R09134
O2 + Catechol => H+ + 2-Hydroxymuconic semialdehyde
  Catechol:oxygen 2,3-oxidoreductase (decyclizing), rxn00587; EC 1.13.11.2; KEGG R00816; MetaCyc CATECHOL-23-DIOXYGENASE-RXN; BiGG CAT23DOX; Rhea 17337, 17338, 17339, 17340; also called 2,3-pyrocatechase; Catechol:oxygen 2,3-oxidoreductase(decyclizing); catechol 2,3-dioxygenase; catechol 2,3-oxygenase
O2 + 3-Methylcatechol => H+ + 2-Hydroxy-6-oxo-hept-2,4-dienoate
  3-Methylcatechol:oxygen 2,3-oxidoreductase(decyclizing), rxn02861; EC 1.13.11.2; KEGG R04089; MetaCyc CATECHOL-2-3-DIOXYGENASE-RXN; BiGG 3MCAT23DOX; Rhea 48996, 48997, 48998, 48999; also called Methylcatechol 2,3-dioxygenase; catechol 2,3-dioxygenase (m-xylene)
O2 + 4-Methylcatechol => H+ + 2-Hydroxy-5-methyl-cis,cis-muconic semialdehyde
  4-Methylcatechol:oxygen 2,3-oxidoreductase(decyclizing), rxn03607; EC 1.13.11.2; KEGG R05295; BiGG 4MCAT23DOX
O2 + 3-Vinylcatechol => H+ + 2-Hydroxy-6-oxoocta-2,4,7-trienoate
  R05404, rxn03704; EC 1.13.11.2; KEGG R05404
O2 + 4-Chlorocatechol => H+ + 5-Chloro-2-hydroxymuconic semialdehyde
  R05406, rxn03706; EC 1.13.11.2; KEGG R05406
H2O + O2 + 3-Sulfocatechol => 2 H+ + Sulfite + 2-Hydroxymuconate
  2,3-dihydroxybenzenesulfonate 2,3-dioxygenase, rxn07602; EC 1.13.11.2; KEGG R07795
O2 + 3-Methylcatechol => H+ + 2-hydroxy-6-oxohepta-2,4-dienoate
  RXN-11218.c, rxn21499; EC 1.13.11.2; MetaCyc CATECHOL-2-3-DIOXYGENASE-RXN, RXN-11218
O2 + 4-Methylcatechol => H+ + 2-hydroxy-5-methyl-6-oxohexa-2,4-dienoate
  RXN-11219.c, rxn21500; EC 1.13.11.2; MetaCyc RXN-11219
O2 + Protocatechuate => 2 H+ + 3-Carboxy-cis,cis-muconate
  Protocatechuate:oxygen 3,4-oxidoreductase (decyclizing), rxn01192; EC 1.13.11.3; KEGG R01631; MetaCyc PROTOCATECHUATE-34-DIOXYGENASE-RXN; BiGG PCADYOX, PCAHG; Rhea 10084, 10085, 10086, 10087; also called protocatechuate 3,4-dioxygenase; protocatechuate oxygenase; protocatechuic 3,4-dioxygenase; protocatechuic 3,4-oxygenase
O2 + Gallate => H2O + H+ + 2-Pyrone-4,6-dicarboxylate
  Gallate:oxygen 3,4-oxidoreductase (decyclizing), rxn02532; EC 1.13.11.3; KEGG R03549; MetaCyc RXN-11861; also called gallate 3,4-dioxygenase
O2 + Gentisate => H+ + Maleylpyruvate
  Gentisate:oxygen 1,2-oxidoreductase (decyclizing), rxn01919; EC 1.13.11.4; KEGG R02656; MetaCyc GENTISATE-12-DIOXYGENASE-RXN; Rhea 18237, 18238, 18239, 18240; also called 2,5-dihydroxybenzoate dioxygenase; gentisate 1,2-dioxygenase; gentisate dioxygenase; gentisate oxygenase
O2 + Homogentisate => H+ + 4-Maleylacetoacetate
  Homogentisate:oxygen 1,2-oxidoreductase (decyclizing), rxn01825; EC 1.13.11.5; KEGG R02519; MetaCyc HOMOGENTISATE-12-DIOXYGENASE-RXN; BiGG HGENDO, HGNTOR, U58; Rhea 15449, 15450, 15451, 15452; also called Homogentisate 1,2-dioxygenase; homogentisate 1,2-dioxygenase; homogentisate dioxygenase; homogentisate oxidase
O2 + Homogentisate => H+ + 4-Maleylacetoacetate
  Homogentisate 1,2-dioxygenase, rxn32545; EC 1.13.11.5; KEGG R02519; MetaCyc HOMOGENTISATE-12-DIOXYGENASE-RXN; BiGG HGENDO, HGNTOR, U58; Rhea 15449, 15450, 15451, 15452; also called Homogentisate:oxygen 1,2-oxidoreductase (decyclizing); homogentisate dioxygenase; homogentisate oxidase; homogentisate oxygenase; obsolete duplicate of rxn01825, rxn32572
O2 + Homogentisate => H+ + 4-Maleylacetoacetate
  Homogentisate 1,2-dioxygenase, rxn32572; EC 1.13.11.5; KEGG R02519; MetaCyc HOMOGENTISATE-12-DIOXYGENASE-RXN; BiGG HGENDO, HGNTOR, U58; Rhea 15449, 15450, 15451, 15452; also called Homogentisate:oxygen 1,2-oxidoreductase (decyclizing); homogentisate dioxygenase; homogentisate oxidase; homogentisate oxygenase; obsolete duplicate of rxn01825, rxn32545
O2 + 3-Hydroxyanthranilate => 2-Amino-3-carboxymuconate semialdehyde
  3-Hydroxyanthranilate:oxygen 3,4-oxidoreductase (decyclizing), rxn01927; EC 1.13.11.6; KEGG R02665; MetaCyc 1.13.11.6-RXN; BiGG 3HAO, BNA1; Rhea 17953, 17954, 17955, 17956; also called 3-hydroxyanthranilate 3,4-dioxygenase; 3-hydroxyanthranilate oxygenase; 3-hydroxyanthranilic acid oxidase; 3-hydroxyanthranilic acid oxygenase
O2 + Protocatechuate => H+ + 4-Carboxy-2-hydroxymuconate semialdehyde
  Protocatechuate:oxygen 4,5-oxidoreductase (decyclizing), rxn01193; EC 1.13.11.8; KEGG R01632; MetaCyc PROTOCATECHUATE-45-DIOXYGENASE-RXN; Rhea 24044, 24045, 24046, 24047; also called protocatechuate 4,5-dioxygenase; protocatechuate 4,5-oxygenase; protocatechuic 4,5-dioxygenase; protocatechuic 4,5-oxygenase
O2 + Gallate => 2 H+ + 4-Carboxy-2-hydroxyhexa-2,4-dienedioate
  Gallate:oxygen 4,5-oxidoreductase (decyclizing), rxn02533; EC 1.13.11.8; KEGG R03550
O2 + 3-O-Methylgallate => H+ + Methanol + 2-Pyrone-4,6-dicarboxylate
  3-O-Methylgallate:oxygen 4,5-oxidoreductase (decyclizing), rxn02983; EC 1.13.11.8; KEGG R04280; MetaCyc METHYLGALLATE-RXN; Rhea 31127, 31128, 31129, 31130; also called 3-O-methylgallate 4,5-dioxygenase
O2 + 5-chloro-3,4-dihydroxybenzoate => H+ + 6-chloro-2-hydroxy-4-carboxymuconate-6-semialdehyde
  RXN-10425.c, rxn20899; EC 1.13.11.8; MetaCyc RXN-10425
O2 + 2,5-Dihydroxypyridine => H+ + N-Formyl maleamic acid
  2,5-dihydroxypyridine:oxygen 5,6-oxidoreductase, rxn12749; EC 1.13.11.9; KEGG R09125; MetaCyc 1.13.11.9-RXN; Rhea 27522, 27523, 27524, 27525; also called 2,5-dihydroxypyridine 5,6-dioxygenase; 2,5-dihydroxypyridine dioxygenase.; 2,5-dihydroxypyridine oxygenase; NicX
O2 + 7,8-Dihydroxykynurenate => H+ + 5-(3'-Carboxy-3'-oxopropenyl)-4,6-dihydroxypicolinate
  7,8-Dihydroxykynurenate:oxygen 8,8a-oxidoreductase (decyclizing), rxn02329; EC 1.13.11.10; KEGG R03253; MetaCyc 1.13.11.10-RXN; also called 7,8-dihydroxykynurenate 8,8a-dioxygenase; 7,8-dihydroxykynurenate 8,8alpha-dioxygenase; 7,8-dihydroxykynurenate oxygenase
O2 + L-Tryptophan => N-Formylkynurenine
  L-tryptophan:oxygen 2,3-oxidoreductase (decyclizing), rxn00478; EC 1.13.11.11, 1.13.11.52; KEGG R00678; BiGG TRPO2, YJR078W; Rhea 24536, 24537, 24538, 24539; also called Indoleamine 2,3-dioxygenase family protein
O2 + L-Tryptophan => N-Formyl-L-kynurenine
  indoleamine 2,3-dioxygenase, rxn25059; EC 1.13.11.11, 1.13.11.52; MetaCyc RXN-8665, TRYPTOPHAN-23-DIOXYGENASE-RXN; also called D-tryptophan:oxygen 2,3-oxidoreductase (decyclizing); IDO (ambiguous); tryptophan pyrrolase (ambiguous)
O2 + Linoleate => 13(S)-HPODE
  Linoleate:oxygen 13-oxidoreductase, rxn02590; EC 1.13.11.12, 1.13.11.33; KEGG R03626; MetaCyc LIPOXYGENASE-RXN; Rhea 22780, 22781, 22782, 22783; also called 13-lipoperoxidase; 13-lipoxidase; 13-lipoxydase; Carotene oxidase
O2 + Linolenate => 13(S)-HPOT
  R07869, rxn07659; EC 1.13.11.12; KEGG R07869; MetaCyc RXN-1321; Rhea 34495, 34496, 34497, 34498; also called alpha-linolenate 13-lipoxygenase
O2 + Linolenate => 13(S)-HPOT
  alpha-linolenate 13-lipoxygenase, rxn23469; EC 1.13.11.12; KEGG R07869; MetaCyc RXN-1321; Rhea 34495, 34496, 34497, 34498; obsolete duplicate of rxn07659
O2 + Linoleate => 13(S)-HPODE
  Carotene oxidase, rxn27972; EC 1.13.11.12, 1.13.11.33; KEGG R03626; MetaCyc LIPOXYGENASE-RXN; Rhea 22780, 22781, 22782, 22783; also called 13-lipoperoxidase; 13-lipoxidase; 13-lipoxydase; Linoleate:oxygen 13-oxidoreductase; obsolete duplicate of rxn02590
H2O + O2 + L-Ascorbate => 2 H+ + Oxalate + Threonate
  R00646, rxn00448; EC 1.13.11.13; KEGG R00646; MetaCyc ASCORBATE-23-DIOXYGENASE-RXN; also called AAoxygenase; Ascorbate:oxygen 2,3-oxidoreductase (bond-cleaving); ascorbate 2,3-dioxygenase; ascorbate:oxygen 2,3-oxidoreductase (bond-cleaving)
O2 + 2,3-Dihydroxybenzoate => H+ + 3-Carboxy-2-hydroxymuconate semialdehyde
  2,3-Dihydroxybenzoate:oxygen 3,4-oxidoreductase (decyclizing), rxn01096; EC 1.13.11.14; KEGG R01507; MetaCyc 1.13.11.14-RXN; Rhea 18477, 18478, 18479, 18480; also called 2,3-dihydroxybenzoate 1,2-dioxygenase; 2,3-dihydroxybenzoate 3,4-dioxygenase; 2,3-dihydroxybenzoate oxygenase; 2,3-dihydroxybenzoic oxygenase
O2 + Homoprotocatechuate => H+ + 5-Carboxymethyl-2-hydroxymuconic semialdehyde
  3,4-Dihydroxyphenylacetate:oxygen 2,3-oxidoreductase (decyclizing), rxn02366; EC 1.13.11.15; KEGG R03303; MetaCyc 1.13.11.15-RXN; BiGG DHPDO, HMPCCDO, R03303; Rhea 15633, 15634, 15635, 15636; also called 3,4-dihydroxyphenylacetate 2,3-dioxygenase; 3,4-dihydroxyphenylacetic acid 2,3-dioxygenase; HPC dioxygenase; homoprotocatechuate 2,3-dioxygenase
O2 + 2,3-Dihydroxyphenylpropanoate => H+ + 2-Hydroxy-6-oxonona-2,4-diene-1,9-dioate
  R04376, rxn03038; EC 1.13.11.16; KEGG R04376; MetaCyc 1.13.11.16-RXN; BiGG HPPPNDO; Rhea 23840, 23841, 23842, 23843; also called 2,3-dihydroxy-beta-phenylpropionate oxygenase; 2,3-dihydroxy-beta-phenylpropionic dioxygenase; 2,3-dihydroxypheylpropionate 1,2-dioxygenase; 3-(2,3-dihydroxyphenyl)propanoate:oxygen 1,2-oxidoreductase
O2 + 2,3-dihydroxicinnamic acid => H+ + 2-Hydroxy-6-ketononatrienedioate
  R06788, rxn04603; EC 1.13.11.16; KEGG R06788; MetaCyc RXN-12073; Rhea 25054, 25055, 25056, 25057; also called (2E)-3-(2,3-dihydroxyphenyl)prop-2-enoate:oxygen 1,2-oxidoreductase (decyclizing); 2,3-dihydroxy-beta-phenylpropionate oxygenase; 2,3-dihydroxy-beta-phenylpropionic dioxygenase; 3-(2,3-dihydroxyphenyl)propanoate:oxygen 1,2-oxidoreductase
O2 + indol => 2-Formylaminobenzaldehyde
  Indole:oxygen 2,3-oxidoreductase (decyclizing), rxn01680; EC 1.13.11.17; KEGG R02338; MetaCyc INDOLE-23-DIOXYGENASE-RXN; Rhea 11212, 11213, 11214, 11215; also called IDO (ambiguous); indole 2,3-dioxygenase; indole oxidase; indole-oxygen 2,3-oxidoreductase (decyclizing)
H2O + O2 + S => H+ + Sulfite
  Sulfur:oxygen oxidoreductase, rxn00565; EC 1.13.11.18; KEGG R00781; MetaCyc RXN-13161; also called sulfur dioxygenase
H2O + O2 + S-Sulfanylglutathione => GSH + H+ + Sulfite
  S-sulfanylglutathione:oxygen oxidoreductase, rxn14050; EC 1.13.11.18; KEGG R08678; MetaCyc FESGSHTHIO-RXN, RXN-13161; Rhea 12981, 12982, 12983, 12984; also called S-sulfanylglutathione dioxygenase
S-Sulfanylglutathione => GSH + S
  R08677, rxn15776; EC 1.13.11.18; KEGG R08677; MetaCyc RXN-8174, SULFUR-DIOXYGENASE-RXN; also called Sulfur dioxygenase
H2O + O2 + S => H+ + Sulfite
  sulfur dioxygenase, rxn23430; EC 1.13.11.18; KEGG R00781; MetaCyc RXN-13161; also called Sulfur:oxygen oxidoreductase; obsolete duplicate of rxn00565
S-Sulfanylglutathione => GSH + S
  RXN-8174.c, rxn24663; EC 1.13.11.18; KEGG R08677; MetaCyc RXN-8174, SULFUR-DIOXYGENASE-RXN; also called Sulfur dioxygenase; obsolete duplicate of rxn15776, rxn27268
S-Sulfanylglutathione => GSH + S
  Sulfur dioxygenase, rxn27268; EC 1.13.11.18; KEGG R08677; MetaCyc RXN-8174, SULFUR-DIOXYGENASE-RXN; obsolete duplicate of rxn15776, rxn24663
H2O + O2 + H2S => 2 H+ + Sulfite
  Sulfur:oxygen oxidoreductase, rxn33681; EC 1.13.11.18; dG'0 -85.7 +/- 1.0 kcal/mol (Group contribution); not balanced as written (CI:2)
O2 + Cysteamine => H+ + Hypotaurine
  Cysteamine:oxygen oxidoreductase, rxn01785; EC 1.13.11.19; KEGG R02467; MetaCyc CYSTEAMINE-DIOXYGENASE-RXN; Rhea 14409, 14410, 14411, 14412; also called 2-aminoethanethiol:oxygen oxidoreductase; cysteamine dioxygenase; cysteamine oxygenase; persulfurase
O2 + L-Cysteine => H+ + 3-Sulfinoalanine
  L-Cysteine:oxygen oxidoreductase, rxn00645; EC 1.13.11.20; KEGG R00893; MetaCyc CYSTEINE-DIOXYGENASE-RXN; Rhea 20441, 20442, 20443, 20444; also called cysteine dioxygenase; cysteine oxidase
O2 + L-Cysteine => H+ + 3-Sulfinoalanine
  cysteine dioxygenase, rxn34672; EC 1.13.11.20; KEGG R00893; MetaCyc CYSTEINE-DIOXYGENASE-RXN; Rhea 20441, 20442, 20443, 20444; also called L-Cysteine:oxygen oxidoreductase; L-cysteine:oxygen oxidoreductase; cysteine oxidase; obsolete duplicate of rxn00645
O2 + Caffeate => 2 H+ + 3-(2-Carboxyethenyl)-cis,cis-muconate
  3,4-Dihydroxy-trans-cinnamate:oxygen 3,4-oxidoreductase (decyclizing), rxn02413; EC 1.13.11.22; KEGG R03365; MetaCyc CAFFEATE-34-DIOXYGENASE-RXN; Rhea 22216, 22217, 22218, 22219; also called (decyclizing); 3,4-Dihydroxy-trans-cinnamate:oxygen 3,4-oxidoreductase; caffeate 3,4-dioxygenase
O2 + Dihydroxyindole => CO2 + H+ + Anthranilate
  2,3-Dihydroxyindole:oxygen 2,3-oxidoreductase (decyclizing), rxn00724; EC 1.13.11.23; KEGG R00983; MetaCyc 23-DIHYDROXYINDOLE-23-DIOXYGENASE-RXN; Rhea 19445, 19446, 19447, 19448; also called 2,3-dihydroxyindole 2,3-dioxygenase
O2 + Quercetin => CO + 2-Protocatechoylphloroglucinolcarboxylate
  quercetin:oxygen 2,3-oxidoreductase (decyclizing), rxn01555; EC 1.13.11.24; KEGG R02156; MetaCyc QUERCETIN-23-DIOXYGENASE-RXN; BiGG Q23DO; Rhea 15381, 15382, 15383, 15384; also called flavonol 2,4-oxygenase; quercetin 2,3-dioxygenase; quercetinase
O2 + Quercetin => CO + 2-Protocatechoylphloroglucinolcarboxylate
  flavonol 2,4-oxygenase, rxn20658; EC 1.13.11.24; KEGG R02156; MetaCyc QUERCETIN-23-DIOXYGENASE-RXN; BiGG Q23DO; Rhea 15381, 15382, 15383, 15384; also called quercetin 2,3-dioxygenase; quercetin:oxygen 2,3-oxidoreductase (decyclizing); quercetinase; obsolete duplicate of rxn01555
O2 + 3,4-Dihydroxy-9,10-secoandrosta-1,3,5(10)-triene-9,17-dione => H+ + 3-Hydroxy-5,9,17-trioxo-4,5:9,10-disecoandrosta-1(10),2-dien-4-oate
  3,4-Dihydroxy-9,10-secoandrosta-1,3,5(10)-triene-9,17-dione:oxygen 4,5-oxidoreductase (decyclizing), rxn03152; EC 1.13.11.25; KEGG R04597; MetaCyc 1.13.11.25-RXN; Rhea 21352, 21353, 21354, 21355; also called 3,4-Dihydroxy-9,10-secoandrosta-1,3,5(10)-triene-9,17-dione:oxygen; 3,4-dihydroxy-9,10-secoandrosta-1,3,5(10)-triene-9,17-dione 4,5-dioxygenase; 3-alkylcatechol 2,3-dioxygenase; 4,5-oxidoreductase (decyclizing)
O2 + Peptide tryptophan <=> Peptide formylkynurenine
  Peptide-tryptophan:oxygen 2,3-oxidoreductase (decyclizing), rxn06561; EC 1.13.11.26; KEGG R04032
O2 + PEPTIDE-TRYPTOPHAN <=> PEPTIDE-FORMYLKYNURENINE
  peptide-tryptophan 2,3-dioxygenase, rxn20512; EC 1.13.11.26; MetaCyc PEPTIDE-TRYPTOPHAN-23-DIOXYGENASE-RXN; also called [protein]-L-tryptophan:oxygen 2,3-oxidoreductase (decyclizing); peptidyltryptophan 2,3-dioxygenase; pyrrolooxygenase; tryptophan pyrrolooxygenase